Organism: Streptomyces avermitilis (strain ATCC 31267 / DSM 46492 / JCM 5070 / NBRC 14893 / NCIMB 12804 / NRRL 8165 / MA-4680)

Member: tRNA (guanine-N(7)-)-methyltransferase, gene trmB (SAV_4115), UniProt P59721, EC 2.1.1.33
  guanosine(46) in tRNA + S-adenosyl-L-methionine = N(7)-methylguanosine(46) in tRNA + S-adenosyl-L-homocysteine [RHEA:42708]
  Function: Catalyzes the formation of N(7)-methylguanine at position 46 (m7G46) in tRNA.
  Evidence for the pathway: by sequence model

Pathway: N(7)-methylguanine-tRNA biosynthesis (trna modification) in Streptomyces avermitilis (strain ATCC 31267 / DSM 46492 / JCM 5070 / NBRC 14893 / NCIMB 12804 / NRRL 8165 / MA-4680).
